Pathway figure: Proposed mechanism by which hyperaldosteronism decreases pulmonary endothelial eNOS activation and nitric oxide (NO•) generation in PAH
Paper: Emerging Concepts in the Molecular Basis of Pulmonary Arterial Hypertension (PAH): Part II: Neurohormonal Signaling Contributes to the Pulmonary Vascular and Right Ventricular Pathophenotype of PAH. Bradley A. Maron, et al. Circulation. ;131(23):2079-2091. PMC4465126, F7
Text mining of the figure suggests these Homo sapiens genes: NOX4, SF, CYP11B2, STAR

Caption: A proposed mechanism by which hyperaldosteronism decreases pulmonary endothelial eNOS activation and nitric oxide (NO•) generation in PAH. Hyperaldosteronism (ALDO) in pulmonary arterial hypertension (PAH) may occur via i) endothelin-1 (ET-1)-mediated activation of PPARγ coactivator-1α (PGC-1α)/steroidogenesis factor-1 (SF) to increase CYP11B2 (aldosterone synthase) gene transcription in human pulmonary artery endothelial cells (HPAECs); ii) hypoxia-stimulated upregulation of steroidogenic acute regulatory protein (StAR) by increasing binding of c-fos and c-jun to the promoter; and, iii) adrenal ALDO synthesis via ET-1 and/or overactivation of the renin-angiotensin pathway. Stimulation of the mineralocorticoid receptor (MR) in HPAECs by ALDO activates NADPH oxidase type 4 (NOX4) to increase levels of hydrogen peroxide (H2O2), which, in turn, oxidatively modifies redox sensitive, functional cysteinyl thiol(s) in the ETB receptor (Cys405) to impair ETB-dependent activation of eNOS and decrease synthesis of nitric oxide (NO•). eNOS, endothelial nitric oxide synthase; R-SOXH, higher oxidative intermediaries of cysteine. Adapted from ref .
